Text mining of the figure suggests these Homo sapiens genes: EGF, EGFR, GRB2, EIF2AK3, EIF2AK1, HRAS, EIF2S1, EIF2B5, ELF2, DYRK2

Caption: GeneGo pathway map translation regulation of eIF2 activity. Part of the GeneGo pathway map for translation regulation of eIF2 activity is represented in the diagram. Molecules are represented by node icons. Different shaped node icons represent different families of proteins. Edges between nodes represent an inhibitory interaction (red), an activating interaction (green), or an unknown interaction (gray). The flow of the pathway is represented by the directionality of the arrows. The shapes in the center of the arrows describe the nature of the interaction (e.g. phosphorylation, binding, etc.). This pathway was significantly enriched for the kinases identified to significantly decrease (−) total tau (p value = 1.494e−6). The table below the pathway diagram describes whether total or phospho-tau are increased (+) or decreased (−) in the kinome screen. eIF2AK1, eIF2AK3, and eIF2AK2 (PKR) are all involved in phosphorylation of and inhibition of eIF2S1. MAPK1 as part of the ERK complex is involved in regulating the dephosphorylation of eIF2S1 via protein phosphatase 1 (PP1). GSK3α and -β are involved in phosphorylation of and inhibition of eIF2B5. EGFR, EGF receptor. SOS, son of sevenless guanine nucleotide exchange factor; CS, complex subunit; GR, group relation; B, binding; T, transformation.
Paper: An Unbiased Approach to Identifying Tau Kinases That Phosphorylate Tau at Sites Associated with Alzheimer Disease. Annalisa Cavallini, et al. J Biol Chem. 2013 Aug 9;288(32):23331-23347. PMC3743503, FIGURE 8
Pathway figure: GeneGo pathway map translation regulation of eIF2 activity
